Organism: Homo sapiens
Source: OmniPath curated transcription factor targets

Targets, with the resources that list them (1):
- ITGA7 (integrin subunit alpha 7): SIGNOR; PMID 16129691

Transcription factor: EEF1D (eukaryotic translation elongation factor 1 delta)
